Tryptophan N-monooxygenase

Organism: Arabidopsis thaliana

Reactions catalysed
L-Tryptophan + NADPH + Oxygen => Water + NADP
L-Tryptophan + NADPH + Oxygen => Water + NADP + N-hydroxy-L-tryptophan
N-hydroxy-L-tryptophan + Hydrogen Ion + NADPH + Oxygen => N,N-dihydroxy-L-tryptophan + Water + NADP
N,N-dihydroxy-L-tryptophan + Hydrogen Ion => Water + Carbon dioxide + (E)-indol-3-ylacetaldoxime
L-Tryptophan + [Reduced NADPH---hemoprotein reductase] + Oxygen => N-hydroxy-L-tryptophan + [Oxidized NADPH---hemoprotein reductase] + Water + Hydrogen Ion
N-hydroxy-L-tryptophan + [Reduced NADPH---hemoprotein reductase] + Oxygen => [Oxidized NADPH---hemoprotein reductase] + Water + N,N-dihydroxy-L-tryptophan

Subunits
Tryptophan N-monooxygenase 1 (CYP79B2, UniProt O81346), EC 1.14.13.125. Converts tryptophan to indole-3-acetaldoxime, a precursor for tryptophan-derived glucosinolates and indole-3-acetic acid (IAA) (PubMed:10681464, PubMed:10922360). Involved in the biosynthetic pathway to 4-hydroxyindole-3-carbonyl nitrile (4-OH-ICN), a cyanogenic metabolite required for inducible pathogen defense (PubMed:26352477).
Tryptophan N-monooxygenase 2 (CYP79B3, UniProt Q501D8), EC 1.14.13.125. Converts tryptophan to indole-3-acetaldoxime, a precursor for tryptophan derived glucosinolates and indole-3-acetic acid (IAA).